Itaconate metabolism
Mus musculus, MitoCarta3.0 (Rath et al. 2021, PMID:33174596)

Parent terms: is a Carbohydrate metabolism

Members (6):
- Acod1 (aconitate decarboxylase 1): (matrix)
- Auh (AU RNA binding protein/enoyl-coenzyme A hydratase): (matrix)
- Clybl (citrate lyase beta like): (matrix)
- Sucla2 (succinate-Coenzyme A ligase, ADP-forming, beta subunit): (matrix)
- Suclg1 (succinate-CoA ligase, GDP-forming, alpha subunit): (matrix)
- Suclg2 (succinate-Coenzyme A ligase, GDP-forming, beta subunit): (matrix)
